Curated chemical-gene interactions, Comparative Toxicogenomics Database
Organism: Mus musculus

The compound results in increased expression of mRNA:
- Slco1b2, Slco2b1 (PMID 26890134)

The compound results in decreased expression of mRNA:
- Abcc2 (PMID 26890134)

The compound affects the expression of mRNA:
- Abcc3 (PMID 26890134)

Interactions in context:
- sodium arsenite inhibits the reaction [the compound results in decreased expression of ABCC2 mRNA] (PMID 26890134)
- [sodium arsenite co-treated with the compound] affects the expression of ABCC3 mRNA (PMID 26890134)
- [the compound co-treated with sodium arsenite] results in increased expression of ABCC4 mRNA (PMID 26890134)
- sodium arsenite promotes the reaction [the compound results in increased expression of SLCO1B2 mRNA] (PMID 26890134)
- [sodium arsenite co-treated with the compound] results in increased expression of SLCO2B1 mRNA (PMID 26890134)

Compound: soybean oil, phospholipid emulsion (MeSH C545823)
